Candidate Homo sapiens genes, from OCR of the figure and alias matching: CTNNB1, TIMP3, FOXO3

Caption: The roles of circRNAs in cancer phenotypes and biological characteristics (proliferation, migration, invasion, and angiogenesis). First, circRNAs may function as miRNA sponges in cancer cells. cSMARCA5 binds to miR-17-3p and miR-181b-5p to inhibit the proliferation of hepatocellular carcinoma cells, which can be blocked by DHX9 (). CircRNA000911 binds to miR-449a to promote migration and invasion by targeting Notch1 and nuclear factor-κB (NF-κB) signaling (). CircRNA-MYLK binds to miR-29a and activates VEGFA/VEGFR2 pathway, promoting angiogenesis in bladder cancer (). Second, circRNAs may be translated in cancer cells. CircGpr5 encodes a peptide that interacts with Gprc5a and circGpr5 to promote bladder cancer (). Third, circRNAs can bind to proteins or function as protein decoys in cancer cells. CircAGO2 can bind to HuR to drive cancer progression (). Fourth, some circRNAs such as circ-Foxo3 can be retro-transcribed and inserted back to the genome to function as competitive RNA to disrupt the function of miRNAs ().
Paper: Deregulation of Circular RNAs in Cancer From the Perspectives of Aberrant Biogenesis, Transport and Removal. Qiongqiong Wu, et al. Front Genet. 2019;10:16. PMC6367250, FIGURE 1
Pathway figure: The roles of circRNAs in cancer phenotypes and biological characteristics
